EC 5.4.99.5, chorismate mutase (SABIO-RK enzyme)
Other names: chorismate pyruvatemutase; hydroxyphenylpyruvate synthase
Class: Isomerases > Intramolecular transferases (mutases) > Transferring other groups

Reactions measured:
- Chorismate <-> Prephenate